Caption: Metabolic pathways likely contributing to symptoms and pathology in OA. (A) Nitric oxide synthase (NOS) and arginase compete for arginine, which is reduced in the OA metabolome, to generate nitric oxide (NO) and l-orninithe, contributors to inflammation and fibrosis, respectively. (B) Secreted phospholipase A2 (sPLA2) catalyzes the conversion of phosphatidylcholine (PC) analogues to lysoPC analogues. Subsequent metabolism of lysoPCs via autotaxin generates lysophosphatidic acid (LPA), a signaling molecule known to promote pain. Furthermore, generation of endocannabinoids from phosphatidylethanolamines requires PC analogues, also contributing to lysoPC production. Resulting endocannabinoids function to reduce pain. (C) Branched chain amino acids (BCAAs) induce mammalian target of rapamycin complex 1 (mTORC1), which inhibits intracellular autophagy, a mechanism that protects cartilage homeostasis. Overall this leads to cartilage destruction and increased chondrocyte cell death. (A–C) Text size indicates concentration/activity of individual factors. Arrow/block arrow thickness indicates the likely relative contribution of each pathway in OA symptom and pathology development.
Paper: The Metabolome and Osteoarthritis: Possible Contributions to Symptoms and Pathology. Jason S. Rockel, et al. Metabolites. 2018 Dec;8(4):92. PMC6315757, F1
Pathway figure: Metabolic pathways likely contributing to symptoms and pathology in OA
